HSP90AA1: innate immunity interactions
Curated in InnateDB. Organism: Homo sapiens.

GRK5 physically associates with HSP90AA1 (physical association). pull down, epithelial cell, breast adenocarcinoma cell line, PMID 22952844
MS4A2 physically associates with HSP90AA1 (physical association). anti bait coimmunoprecipitation, basophilic leukemia cell, PMID 19356729
NFAT5 physically associates with HSP90AA1 (physical association). anti tag coimmunoprecipitation, epithelial cell, embryonic kidney cell line, PMID 17148781